NFS1 (SGD:S000000522)
GO-CAM causal activity model. Organism: Saccharomyces cerevisiae S288C.

Annotated activities:
- NFS1 has cysteine desulfurase activity [direct assay: PMID 12065597]
- NFS1 acts in tRNA wobble uridine modification [mutant phenotype: PMID 18755837]
- NFS1 acts in mitochondrial tRNA thio-modification [mutant phenotype: PMID 14722066]
- NFS1 acts in tRNA thio-modification [mutant phenotype: PMID 14722066]
- NFS1 acts in intracellular iron ion homeostasis [mutant phenotype: PMID 10551871]
- NFS1 acts in iron-sulfur cluster assembly [direct assay: PMID 15220327]
Other statements:
- NFS1 (located in mitochondrion) [high throughput direct assay: PMID 16823961]
- NFS1 (located in nucleus) [direct assay: PMID 19720832]
- NFS1 (part of L-cysteine desulfurase complex) [physical interaction: PMID 24045011]